A KEGG ortholog group

[Pathways]
- Mitophagy - yeast (map04139)
- Peroxisome - yeast (map04149)

The ortholog described above: mitochondrial distribution and morphology protein 34
KEGG ortholog K17775
Symbol: MDM34, MMM2

[Genes in model organisms]
- Saccharomyces cerevisiae (budding yeast): MDM34
- Schizosaccharomyces pombe (fission yeast): mdm34
